Dicloxacillin
Homo sapiens, Comparative Toxicogenomics Database, MeSH D004009

Dicloxacillin results in increased expression of mRNA:
- CYP3A4 (PMID 18505790)
- S100A8 (PMID 28138970)

Dicloxacillin results in decreased activity of protein:
- ABCB11 (PMID 20829430)

Dicloxacillin results in increased expression of protein:
- ICAM1 (PMID 14729754)

Dicloxacillin results in increased activity of protein:
- NR1I2 (PMID 25455453)

Interactions in context:
- Dicloxacillin results in increased expression of and results in increased activity of CYP3A4 protein (PMID 18505790)

Effects on cell and tissue processes:
- Dicloxacillin results in decreased leukocyte chemotaxis, in Neutrophils, Cells, Cultured (PMID 7236361)
